EC 1.11.1.8: iodide peroxidase (BRENDA) (part 1 of 2)
Reaction: 2 iodide + H2O2 + 2 H+ = diiodine + 2 H2O
Class: Oxidoreductases > Acting on a peroxide as acceptor > Peroxidases
Synonyms: bromoperoxidase, high-molecular weight-thyroid peroxidase, HMW-TPO, hrTPO, hTPO, iodide peroxidase-tyrosine iodinase, iodinase, iodoperoxidase (heme type), thyroid peroxidase, thyroperoxidase, TPO, TPOX, TPQ, tyrosine iodinase, vanadium bromoperoxidase, vBPO
BRENDA pathways: thyroid hormone biosynthesis
KEGG pathways: Tyrosine metabolism
MetaCyc pathways: thyroid hormone biosynthesis

Protein in Homo sapiens: studied in [Czarnocka 1985, Fan 1996, Grennan Jones 1996, Guo 1998, Gardas 1999, Gut 2000, Carvalho 2000, Grintsevich 2000, Sentchouk 2004, Masini-Repiso 2004, Bresson 2004, Umeki 2004, Tsyganova 2006, Ruf 2006, Ferreira 2006, Bresson 2005, Dubska 2006, Rebuffat 2006, Nakagawa 2007, Rivolta 2007, Poncin 2008, Avbelj 2007, Ginabreda 2008, Pedersen 2008, Wong 2007]; studied in [McLachlan 2007, Simm 2009, Palazzolo 2008, Savin 2008, McDonald 2009, Cianfarani 2010, Song 2012, Godlewska 2014, Palazzolo 2015, Maruta 2015, Kaur 2018, Godlewska 2017, Caballero 2015]; two isoforms found [Gardas 1997]; recombinant [Ehrenshaft 2006, Schmutzler 2007]; TPO (P07202) [Belforte 2015, Rahnama 2021, Williams 2020, Godlewska 2018, Lou 2018, Dong 2020]
Natural substrates and products in Homo sapiens: iodide + H2O2 -> iodine + H2O (biosynthesis of thyroid hormones) [Czarnocka 1985, Fan 1996, Gardas 1997, Gardas 1999, Gut 2000, Carvalho 2000]; iodide + H2O2 -> iodine + H2O [Grennan Jones 1996, Guo 1998, Grintsevich 2000]; iodide + H2O2 -> iodine + H2O (autoantigenin autoimmune thyroid disease) [Gardas 1997]; several changes in ultracytochemical characteristics of the enzyme are associated with thyroid disease [Masini-Repiso 2004]; amino acids from TPO region 713-717 are the key residues, recognized by IDR/B-specific anti-TPO autoantibodies in autoimmune thyroid disease [Bresson 2004]
Substrates and products in Homo sapiens: guaiacol + H2O2 + I- -> tetraguaiacol + H2O [Czarnocka 1985, Grennan Jones 1996, Gut 2000, Carvalho 2000]; iodide + H2O2 -> iodine + H2O [Czarnocka 1985, Fan 1996, Gardas 1997, Gardas 1999, Gut 2000, Carvalho 2000, Schmutzler 2007, Ginabreda 2008, Palazzolo 2008]; 3,3',5,5'-tetramethylbenzidine + H2O2 -> ? [Sentchouk 2004]; 3,3'-dimethoxybenzidine + H2O2 -> ? [Sentchouk 2004]; 3,3'-dimethylbenzidine + H2O2 -> ? [Sentchouk 2004]; benzidine + H2O2 -> ? [Sentchouk 2004]; I- + H2O2 -> triiodide + ? [Ehrenshaft 2006]; protein radical formation on thyroid peroxidase during turnover [Ehrenshaft 2006]; H353, D358, S359 and R361 are amino acid residues contributing to the binding of anti-TPO autoantibodies in the immunodominant regions [Rebuffat 2006]; guaiacol + H2O2 + H+ -> 3,3'-dimethoxy-4,4'-biphenoquinone + H2O [Song 2012]; 3 I- + H2O2 + 2 H+ -> triiodide + 2 H2O ? [Palazzolo 2015]; guaiacol + H2O2 -> 3,3'-dimethoxy-4,4'-biphenoquinone + H2O [Kaur 2018, Belforte 2015]; guaiacol + H2O2 -> tetraguaiacol + H2O [Williams 2020]
Cofactors in Homo sapiens: heme [Guo 1998, Carvalho 2000, Song 2012]; heme (enzyme contains heme) [Ehrenshaft 2006]; heme (heme prosthetic group of TPO is stable and gives a A412/A280ratio of 0.38) [Kaur 2018]
Activators (+) in Homo sapiens: 2,2'-dihydroxy-4-methoxy benzophenone (increases the enzyme activity by about 1.5fold) [Song 2012]; 2,4-dihydroxy benzophenone (increases the enzyme activity by about 1.5fold) [Song 2012]; dibenzo(a,h)anthracene (2fold activation between 0.01 and 0.1 mM) [Song 2012]
Inhibitors (-) in Homo sapiens: cysteine (complete inhibition at 0.05 mM, reversible by increasing I- concentration) [Carvalho 2000]; histidine [Carvalho 2000]; methimazol [Carvalho 2000]; methionine (complete inhibition at 0.05 mM, reversible by increasing I- concentration) [Carvalho 2000]; inhibited by hydrolyzed enzyme preparation, hydrolyzed bovine serum albumin and casein, guaiacol oxidation not significantly affected by amino acids [Carvalho 2000]; phenylalanine [Carvalho 2000]; propylthiouracil [Carvalho 2000]; tryptophan (complete inhibition at 0.05 mM, reversible by increasing I- concentration) [Carvalho 2000]; tyrosine [Carvalho 2000]; 3,4,5-hydroxybenzoic acid propyl ester (mixed type inhibition) [Grintsevich 2000]; mearnsitrin (IC50: 0.00197 mM. Flavonoid from aqueous partition of Myrcia uniflora. Indiscriminated consumption of Myrcia uniflora pharmaceutical products allied to the nutritional deficiency of iodine might contribute to the development of hypothyroidism and goiter) [Ferreira 2006]; Myricitrin (IC50: 0.00188 mM. Flavonoid from aqueous partition of Myrcia uniflora. Indiscriminated consumption of Myrcia uniflora pharmaceutical products allied to the nutritional deficiency of iodine might contribute to the development of hypothyroidism and goiter) [Ferreira 2006]; benzophenone 2 (inactivation is prevented by iodideone of the most potent inhibitors of TPO) [Schmutzler 2007]; bisphenol A [Schmutzler 2007]; F21388 [Schmutzler 2007]; H2O2 (inactivation is prevented by iodide) [Schmutzler 2007]; sunitinib (sunitinib is a tyrosine kinase inhibitor with antitumor and antiangiogenic effects. Its antithyroid effect appears to be inhibition of peroxidase) [Wong 2007]; arsenic trioxide (0.1 ppm arsenic trioxide has no effect on TPO activity, incubation for 2 min in the presence of 1.0, 5.0, or 10 ppm arsenic trioxide inhibits TPO activity to 4%, 9%, and 9% of control, respectively. After 10 min incubation in the presence of 1.0 or 5.0 ppm arsenic trioxide, TPO activity returns to 92% and 54% of control, respectively, while the presence of 10 ppm arsenic trioxide further inhibits TPO activity to 1% of control) [Palazzolo 2008]; CHO cells cultured in methimazole for days show a 58-82% reduction in high molecular weight-thyroid peroxidase isoforms at methimazole concentrations of 0.001-0.5 mM, whereas monomeric thyroid peroxidase expression is unchanged. A similar reduction in thyroid peroxidase expression (34-74%) is observed in CHO cells cultured in propylthiouracil (0.01-0.5 mM) [McDonald 2009]
Inhibitors (-) in Homo sapiens: 2,2',4,4'-tetrahydroxybenzophenone (inhibits enzyme activity by more than 60% from 0.00001 to 0.1 mM) [Song 2012]; 3-methylcholanthrene [Song 2012]; benzhydrol (reduces the enzyme activity by about 30% from 0.01 to 0.1 mM) [Song 2012]; benzo(e)pyrene [Song 2012]; benzo(k)fluoranthene [Song 2012]; benzophenone [Song 2012]; genistein (inhibits enzyme activity by about 40% at 0.001 and 0.01 mM) [Song 2012]; heptachlor (weakly inhibits the enzyme activity by about 50% at 0.01 mM) [Song 2012]; Methimazole (enzyme activity is reduced by more than 70% by 0.1 and 1 mM) [Song 2012]; 2,3,4-trihydroxybenzophenone, 2,4,4'-trihydroxybenzophenone, 4-hydroxybenzophenone, 2-hydroxy-4-methoxybenzophenone, chrysene, naphthalene, benzo(a)anthracene, phenanthrene, hexachlorobenzene, mirex, chlordane, and methylmercury have no effect on enzyme activity [Song 2012]; perfluorooctane sulfonate [Song 2012]; Perfluorooctanoic acid (slight inhibition at 0.01 mM) [Song 2012]; pyrene [Song 2012]; arsenic trioxide (presence of 0.1 ppm minimally affects enzyme activity. Presence of 0.1 ppm arsenic trioxide plus 0.1 ppm reduced glutathione leads to complete inhibition) [Palazzolo 2015]; reduced glutathione (presence of 0.1 ppm minimally affects enzyme activity. Presence of 0.1 ppm arsenic trioxide plus 0.1 ppm reduced glutathione leads to complete inhibition) [Palazzolo 2015]; TR1.9 autoantibody (preferentially binds the TPO monomer and inhibits the catalytic activity) [Williams 2020]; 2,2',4,4'-tetrahydroxybenzophenone [Dong 2020]; 2-mercaptobenzothiazole [Dong 2020]; 6-Propyl-2-thiouracil [Dong 2020]; amino-1,2,4-triazole [Dong 2020]; genistein [Dong 2020]; Methimazole [Dong 2020]; resorcinol [Dong 2020]
Ki in Homo sapiens: 0.0009 mM for 3,4,5-hydroxybenzoic acid propyl ester [Grintsevich 2000]
IC50 in Homo sapiens: 0.00188 mM for Myricitrin (IC50: 0.00188 mM. Flavonoid from aqueous partition of Myrcia uniflora. Indiscriminated consumption of Myrcia uniflora pharmaceutical products allied to the nutritional deficiency of iodine might contribute to the development of hypothyroidism and goiter) [Ferreira 2006]; 0.00197 mM for mearnsitrin (IC50: 0.00197 mM. Flavonoid from aqueous partition of Myrcia uniflora. Indiscriminated consumption of Myrcia uniflora pharmaceutical products allied to the nutritional deficiency of iodine might contribute to the development of hypothyroidism and goiter) [Ferreira 2006]
KM in Homo sapiens: 7.7 mM for I- [Carvalho 2000]; 0.049 mM for benzidine (pH 5.5) [Sentchouk 2004]; 0.058 mM for 3,3'-dimethoxybenzidine (pH 5.5) [Sentchouk 2004]; 0.166 mM for 3,3',5,5'-tetramethylbenzidine (pH 5.5) [Sentchouk 2004]; 0.177 mM for 3,3'-dimethylbenzidine (pH 5.5) [Sentchouk 2004]; 5.55 mM for guaiacol (wild-type, pH 7.4, temperature not specified in the publication) [Belforte 2015]; 7.03 mM for guaiacol (mutant G387R, pH 7.4, temperature not specified in the publication) [Belforte 2015]; 7.39 mM for guaiacol (mutant P499L, pH 7.4, temperature not specified in the publication) [Belforte 2015]; 9.67 mM for guaiacol (mutant C808R, pH 7.4, temperature not specified in the publication) [Belforte 2015]
kcat in Homo sapiens: 6 s-1 for benzidine (pH 5.5) [Sentchouk 2004]; 11.9 s-1 for 3,3'-dimethoxybenzidine (pH 5.5) [Sentchouk 2004]; 27.5 s-1 for 3,3'-dimethylbenzidine (pH 5.5) [Sentchouk 2004]; 34.6 s-1 for 3,3',5,5'-tetramethylbenzidine (pH 5.5) [Sentchouk 2004]
Specific activity in Homo sapiens: 381 µmol/min/mg (purified enzyme with guaiacol as substrate) [Czarnocka 1985]; development of an ELISA system for quantitative determination of thyroid peroxidase in biological fluids, based on the use of an analytical pair of monoclonal antibodies, one of which is immobilized on solid phase, the other being present in solution. The use of this system made it possible to determine the biochemical characteristics of immunoaffinity chromatography of the enzyme and propose a new method for obtaining a highly purified preparation of its protein [Tsyganova 2006]; 180 µmol/min/mg (pH 7.4, 25°C) [Kaur 2018]; 2.42 µmol/min/mg (mutant G387R, pH 7.4, temperature not specified in the publication) [Belforte 2015]; 3.06 µmol/min/mg (mutant C808R, pH 7.4, temperature not specified in the publication) [Belforte 2015]; 4.6 µmol/min/mg (mutant P499L, pH 7.4, temperature not specified in the publication) [Belforte 2015]; 7.22 µmol/min/mg (wild-type, pH 7.4, temperature not specified in the publication) [Belforte 2015]
Function in Homo sapiens: metabolism (the enzyme catalyzes the transfer of iodine to thyroglobulin during thyroid hormone synthesis) [Song 2012]
Expression in Homo sapiens: thyroid-stimulating hormone (10 mUI/ml, for 24 h) does not affect TPO mRNA level [Cianfarani 2010]
Localisation in Homo sapiens: microsome [Czarnocka 1985, Gardas 1997, Tsyganova 2006]; membrane [Grennan Jones 1996, Carvalho 2000, Ruf 2006]; membrane (integral membrane protein) [Gardas 1999, Ehrenshaft 2006]; apical part of cell (in Graves disease, the nuclear envelope, enlarged rough endoplasmic reticulum, and apical vesicles are strongly TPO positive) [Masini-Repiso 2004]; microvillus (of Graves disease thyroid, enzyme is absent in the microvilli in multinodular goiter) [Masini-Repiso 2004]; mitochondrion (Hashimotos thyroiditis and oncocytic adenoma, are typically packed with mitochondria, display TPO reaction exclusivly in mitochondrial crisae) [Masini-Repiso 2004]; in the perinodular normal tissue the enzyme is absent in the apical surface, enzyme from multinodular goiter is absent in the microvilli [Masini-Repiso 2004]; nuclear envelope (in the perinodular normal tissue the enzyme is detected mainly in the nuclear envelope, rough endoplasmic reticulum, and subapical vesicles. In cells from Hashimotos thyroiditis. In Graves disease, the nuclear envelope, enlarged rough endoplasmic reticulum, and apical vesicles are strongly TPO positive) [Masini-Repiso 2004]; rough endoplasmic reticulum (in the perinodular normal tissue the enzyme is detected mainly in the nuclear envelope, rough endoplasmic reticulum, and subapical vesicles. In cells from Hashimotos thyroiditis detected in scarce rough endoplasmic reticulum. In Graves disease, the nuclear envelope, enlarged rough endoplasmic reticulum, and apical vesicles are strongly TPO positive) [Masini-Repiso 2004]; vesicle (in Graves' disease, the nuclear envelope, enlarged rough endoplasmic reticulum, and apical vesicles are strongly TPO positive, in the perinodular normal tissue the enzyme is detected mainly in the nuclear envelope, rough endoplasmic reticulum, and subapical vesicles) [Masini-Repiso 2004]; endoplasmic reticulum (wild-type enzyme and mutant enzymes G614A, G1687T, 1808-13del, C2083, G2401A) [Umeki 2004]; nuclear envelope (wild-type enzyme and mutant enzymes G614A, G1687T, 1808-13del, C2083, G2401A) [Umeki 2004]; plasma membrane (mutant enzymes D574/L575del, G553C and G771R expressed to varying degree on the plasma membrane. Mutant R665W shows no cell surface localization) [Umeki 2004]; cytosol [Tsyganova 2006]; mitochondrion [Tsyganova 2006]; plasma membrane [Song 2012, Godlewska 2014]; cytoplasm [Godlewska 2018]
Source tissue in Homo sapiens: thyroid gland [Czarnocka 1985, Grennan Jones 1996, Gardas 1997, Carvalho 2000, Sentchouk 2004, Bresson 2004, Ruf 2006, Bresson 2005, Dubska 2006, Rebuffat 2006]; papillary carcinoma are negative for TPO [Masini-Repiso 2004]; thyroid gland (pathological tissue: Hashimotos thyroiditis, Graves disease, multinodular goiter, no activity in papillary carcinoma) [Masini-Repiso 2004]; thyroid gland (of patients with diverse thyroid diseases) [Tsyganova 2006]; thyroid gland (toxic diffuse goiter tissue samples obtained during thyroidectomies) [Ferreira 2006]; recombinant TPO stably transfected into the human follicular thyroid carcinoma cell line FTC-238 [Schmutzler 2007]; thyrocyte (thyroid follicular cell, when thyrocytes are treated with IL-1alpha/IFNgamma thyroperoxidase expression is hindered, the viability of thyrocytes is not affected) [Poncin 2008]; genomic DNA is isolated from peripheral blood [Avbelj 2007]; thyroid nodule (lesion, negative correlation between thyroperoxidase and dual oxidase H2O2-generating activities) [Ginabreda 2008]; smoking is negatively associated with the presence of thyroid peroxidase autoantibody in serum [Pedersen 2008]; thyrocyte (thyroid follicular cell, some TPO-specific T cells and the majority of autoantibodies in humans develop in response to TPO presented by thyroid cells, rather than to TPO released by damaged thyrocytes) [McLachlan 2007]; thyroid gland (some TPO-specific T cells and the majority of autoantibodies in humans develop in response to TPO presented by thyroid cells, rather than to TPO released by damaged thyrocytes) [McLachlan 2007]; follicular thyroid adenoma cell [Savin 2008]; follicular thyroid cancer cell [Savin 2008]; papillary thyroid carcinoma cell [Savin 2008]; thyroid cancer cell [Savin 2008]; thyroid cell line [Savin 2008]; keratinocyte [Cianfarani 2010]; not detected in dermal fibroblasts, HaCaT cells, and melanoma cell lines [Cianfarani 2010]; skin [Cianfarani 2010]; thyrocyte [Cianfarani 2010]; thyroid epithelial cell [Song 2012]; thyroid follicle [Godlewska 2014]; commercial preparation [Palazzolo 2015]; carcinoma cell (follicular carcinoma cell) [Maruta 2015]; follicular adenoma cell [Maruta 2015]; no expression is found in embryo [Rahnama 2021]; placenta (TPO is expressed at gene and protein levels in endometrium and placenta, expression is mainly localized to he syncytiotrophoblasts and invasive trophoblast cells) [Rahnama 2021]; uterine endometrium (TPO is expressed at gene and protein levels in endometrium and placenta, expression is mainly localized to glandular and luminal epithelial cells in the endometrium) [Rahnama 2021]
Source tissue in Homo sapiens: 184A1 cell [Godlewska 2018]; breast (the molecular weight of breast TPO is slightly lower than that of thyroid TPO due to decreased glycosylation. Enzymatic activity and isoelectric point of the isomforms are comparable) [Godlewska 2018]; MCF-7 cell [Godlewska 2018]; MDA-MB-231 cell [Godlewska 2018]; thyroid gland (the molecular weight of breast TPO is slightly lower than that of thyroid TPO due to decreased glycosylation. Enzymatic activity and isoelectric point of the isomforms are comparable) [Godlewska 2018]
Post-translational modification in Homo sapiens: glycoprotein [Czarnocka 1985, Grennan Jones 1996, Guo 1998, Carvalho 2000, Song 2012, Godlewska 2014]; glycoprotein (the content of asparagine-linked carbohydrates in breast tissue TPO (3 kDA) is lower than in thyroid TPO (at least 10 kDa)) [Godlewska 2018]
Variants in Homo sapiens: D574/L575del (expressed to some extent on the cell surface, prolongation in kinetics, increasing interaction with calnexin) [Umeki 2004]; G533C (expressed to some extent on the cell surface, prolongation in kinetics, increasing interaction with calnexin) [Umeki 2004]; G771R (expressed to some extent on the cell surface, prolongation in kinetics, increasing interaction with calnexin) [Umeki 2004]; D358A (mutation at position 358 led to a loss of the binding of human anti-TPO autoantibodies as efficient as a mutation of the entire region 353363) [Rebuffat 2006]; H353, D358, S359 and R361 are amino acid residues contributing to the binding of anti-TPO autoantibodies in the immunodominant regions [Rebuffat 2006]; two patients with iodide organification defect caused by two compound heterozygous mutations, c.215delA/c.2422T-->C [p.Q72fsX86/p.C808R] and c.387delC/c.1159G-->A [p.N129fsX208/p.G387R], in the TPO gene and four patients with monoallelic TPO defect. Identification of the molecular basis of this disorder might be helpful for understanding the pathophysiology of congenital hypothyroidism [Rivolta 2007]; Q446H (the mutation is associated with the occurrence of congenital hypothyroidism) [Simm 2009]; W527C (the mutation is associated with the occurrence of congenital hypothyroidism) [Simm 2009]; W873X (the mutation is associated with the occurrence of congenital hypothyroidism) [Simm 2009]; C808R (natural missense mutation, mutant shows higher Km values and lower reaction efficiencies thna wild-type) [Belforte 2015]; G387R (natural missense mutation, mutant shows higher Km values and lower reaction efficiencies thna wild-type) [Belforte 2015]; P499L (natural missense mutation, mutant shows higher Km values and lower reaction efficiencies thna wild-type) [Belforte 2015]; a TPO construct containing only the ectodomain of TPO and lacking the propeptide is enzymatically active and able to bind the patient-derived TR1.9 autoantibody. The TR1.9 autoantibody preferentially binds the TPO monomer and inhibits the catalytic activity [Williams 2020]
Subunits in Homo sapiens: homodimer (2 * 110000, SDS-PAGE) [McDonald 2009]; homodimer (2 * 107600, calculated from SDS-PAGE) [Godlewska 2014]; x * 105000, SDS-PAGE of recombinant protein [Kaur 2018]; x * 106000, SDS-PAGE, recombinant protein [Belforte 2015]; x * 110000, SDS-PAGE [Rahnama 2021]; dimer (and monomer, 1 * 110000, SDS-PAGE, recombinant His-tagged TPO construct lacking the propeptide and recombinant GCN4 leucine zipper-tagged TPO construct lacking the propeptide) [Williams 2020]; monomer (and dimer, 1 * 110000, SDS-PAGE, recombinant His-tagged TPO construct lacking the propeptide and recombinant GCN4 leucine zipper-tagged TPO construct lacking the propeptide) [Williams 2020]; x * 100000, SDS-PAGE, thyroid isoform [Godlewska 2018]; x * 94000, SDS-PAGE, breast tissue isoform [Godlewska 2018]
Molecular weight in Homo sapiens: 105000 Da (SDS-PAGE) [Fan 1996, Guo 1998, Gardas 1999]; 100000 Da (SDS-PAGE, gel filtration) [Grennan Jones 1996]; 100000 Da (SDS-PAGE, isoform 2) [Gardas 1997]; 105000 Da (SDS-PAGE, isoform 1) [Gardas 1997]; 97000 Da (SDS-PAGE, double band with 105000 species) [Gardas 1999]; 105000 Da (double band of MW 97000) [Gardas 1999]; 91000 Da (native enzyme, SDS-PAGE, double band of MW 94000) [Gut 2000]; 94000 Da (native enzyme, SDS-PAGE, double band of MW 91000) [Gut 2000]; 96000 Da (recombinant enzyme, SDS-PAGE, double band of MW 99000) [Gut 2000]; 99000 Da (recombinant enzyme, SDS-PAGE, double band of MW 96000) [Gut 2000]; conformational dominant epitopes on thyroid peroxidase recognized by human autoantibodies [Bresson 2005]; 110000 Da (2 * 110000, SDS-PAGE) [McDonald 2009]; 220000-240000 Da (the high-molecular weight-thyroid peroxidase is in the 220000-240000 Da range, SDS-PAGE) [McDonald 2009]; 107600 Da (2 * 107600, calculated from SDS-PAGE) [Godlewska 2014]
pI in Homo sapiens: 6.1 (calculated) [Kaur 2018]; 6.4 (and 7.1, isoelectric focusing, breast tissue isoform) [Godlewska 2018]; 7.1 (and 6.4, isoelectric focusing, breast tissue isoform) [Godlewska 2018]
Storage in Homo sapiens: -70°C, 50 mM Tris-HCl, 0.15 M NaCl, pH 8.5, 0.1% deoxycholate [Gardas 1997]; -18°C or -4°C, enzyme retains its immunoreactivity [Tsyganova 2006]; -18°C, 4 months, ability of the protein to interact with autoantibodies is decreased by 20% [Tsyganova 2006]; -70°C, purified recombinant protein treated with 600 microM hemin, stable for for 4 years [Kaur 2018]
Cloning in Homo sapiens: expressed in Sf9 cells, no activity when grown in serum free medium, active when grown in medium containing 10% fetal calf serum and 1 mg/l haematin [Fan 1996]; expressed in High Five cells, activity similar to native enzyme when grown in presence of delta-aminolevulinic acid, enzyme in supernatant [Grennan Jones 1996]; expressed in insect cells and in Chinese hamster ovary cells, activity detected when grown in presence of hematin or hemin [Guo 1998]; expressed in High Five cells, enzyme insoluble and inactive [Gardas 1999]; expressed in High Five cells, active enzyme [Gut 2000]; CHO-K1 cells introduced with mutated TPO-MRNA [Umeki 2004]; expression in Chinese hamster ovary (CHO) cells [Ruf 2006]; stable expression of mutant enzymes at the surface of CHO cells [Rebuffat 2006]; expressed in CHO cells [McDonald 2009, Godlewska 2014]; expressed in FTC-238 cells [Song 2012]; expression in AD-293 cell [Kaur 2018]; expression in baculovirus system [Belforte 2015]; expression in CHO and LentiX-293 cell [Dong 2020]
Purification in Homo sapiens: recombinant enzyme [Grennan Jones 1996, Guo 1998, Gardas 1999]

References:
[Czarnocka 1985] Czarnocka, B.; Ruf, J.; Ferrand, M.; Carayon, P.; Lissitzky, S. Purification of the human thyroid peroxidase and its identification as the microsomal antigen involved in autoimmune thyroid diseases (1985), FEBS Lett., 190, 147-152.
[Fan 1996] Fan, J.L.; Patibandla, S.A.; Kimura, S.; Rao, T.N.; Desai, R.K.; Seetharamaiah, G.S.; Kurosky, A.; Prabhakar, B.S. Purification and characterization of a recombinant human thyroid peroxidase expressed in insect cells (1996), J. Autoimmun., 9, 529-536.
[Grennan Jones 1996] Grennan Jones, F.; Wolstenholme, A.; Fowler, S.; Smith, S.; Ziemnicka, K.; Bradbury, J.; Furmaniak, J.; Smith, B.R. High-level expression of recombinant immunoreactive thyroid peroxidase in the High Five insect cell line (1996), J. Mol. Endocrinol., 17, 165-174.
[Gardas 1997] Gardas, A.; Lewartowska, A.; Sutton, B.J.; Pasieka, Z.; McGregor, M.; Banga, J.P. Human thyroid peroxidase (TPO) isoforms, TPO-1 and TPO-2: Analysis of protein expression in Graves' thyroid tissue (1997), J. Clin. Endocrinol. Metab., 82, 3752-3756.
[Guo 1998] Guo, J.; McLachlan, S.M.; Hutchison, S.; Rapoport, B. The greater glycan content of recombinant human thyroid peroxidase of mammalian than of insect cell origin facilitates purification to homogeneity of enzymically protein remaining soluble at high concentration (1998), Endocrinology, 139, 999-1005.
[Gardas 1999] Gardas, A.; Sutton, B.J.; Piotrowska, U.; Pasieka, Z.; Barnett, P.S.; Huang, G.; McGregor, A.M.; Banga, J.P. Distinct immunological and biochemical properties of thyroid peroxidase purified from human thyroid glands and recombinant protein produced in insect cells (1999), Biochim. Biophys. Acta, 1433, 229-239.
[Gut 2000] Gut, P.; Grennan Jones, F.; Sullivan, A.; Ziemnicka, K.; Smith, S.; Jaskolski, D.; Furmaniak, J.; Rees Smith, B. Recombinant human thyroid peroxidase produced in insect cells has similar properties to native human thyroid peroxidase (2000), Thyroid, 10, 543-550.
[Carvalho 2000] Carvalho, D.P.; Ferreira, A.C.; Coelho, S.M.; Moraes, J.M.; Camacho, M.A.; Rosenthal, D. Thyroid peroxidase activity is inhibited by amino acids (2000), Braz. J. Med. Biol. Res., 33, 355-361.
[Grintsevich 2000] Grintsevich, E.E.; Senchuk, V.V.; Puchkaev, A.V.; Metelitza, D.I. Propyl gallate inhibition of iodide and tetramethylbenzidine oxidation catalyzed by human thyroid peroxidase (2000), Biochemistry (Moscow), 65, 924-932.
[Sentchouk 2004] Sentchouk, V.V.; Grintsevich, E.E. Oxidation of benzidine and its derivatives by thyroid peroxidase (2004), Biochemistry, 69, 201-207.
[Masini-Repiso 2004] Masini-Repiso, A.M.; Bonaterra, M.; Spitale, L.; Di Fulvio, M.; Bonino, M.I.; Coleoni, A.H.; Orgnero-Gaisan, E. Ultrastructural localization of thyroid peroxidase, hydrogen peroxide-generating sites, and monoamine oxidase in benign and malignant thyroid diseases (2004), Hum. Pathol., 35, 436-446.
[Bresson 2004] Bresson, D.; Pugniere, M.; Roquet, F.; Rebuffat, S.A.; N-Guyen B.; Cerutti, M.; Guo, J.; McLachlan, S.M.; Rapoport, B.; Estienne, V.; Ruf, J.; Chardes, T.; Peraldi-Roux, S. Directed mutagenesis in region 713-720 of human thyroperoxidase assigns 713KFPED717 residues as being involved in the B domain of the discontinuous immunodominant region recognized by human autoantibodies (2004), J. Biol. Chem., 279, 39058-39067.
[Umeki 2004] Umeki, K.; Kawano, J.i.; Yamamoto, I.; Aratake, Y.; Kotani, T. Comparative analysis and characterization of mutated thyroid peroxidases with disturbance expressed on the cell surface (2004), Mol. Cell. Endocrinol., 223, 77-84.
[Tsyganova 2006] Tsyganova, O.V.; Kiseleva, E.P.; Vashkevich, I.I.; Pryadko, A.G.; Sviridov, O.V. Characteristics of immunoaffinity chromatography and a new method for isolation of human thyroid peroxidase from subcellular fractions of thyroid gland (2006), Appl. Biochem. Microbiol., 42, 210-219.
[Ruf 2006] Ruf, J.; Carayon, P. Structural and functional aspects of thyroid peroxidase (2006), Arch. Biochem. Biophys., 445, 269-277.
[Ferreira 2006] Ferreira, A.C.; Neto, J.C.; da Silva, A.C.; Kuster, R.M.; Carvalho, D.P. Inhibition of thyroid peroxidase by Myrcia uniflora flavonoids (2006), Chem. Res. Toxicol., 19, 351-355.
[Bresson 2005] Bresson, D.; Rebuffat, S.A.; Nguyen, B.; Banga, J.P.; Gardas, A.; Peraldi-Roux, S. New insights into the conformational dominant epitopes on thyroid peroxidase recognized by human autoantibodies (2005), Endocrinology, 146, 2834-2844.
[Dubska 2006] Dubska, M.; Banga, J.P.; Plochocka, D.; Hoser, G.; Kemp, E.H.; Sutton, B.J.; Gardas, A.; Gora, M. Structural insights into autoreactive determinants in thyroid peroxidase composed of discontinuous and multiple key contact amino acid residues contributing to epitopes recognized by patients autoantibodies (2006), Endocrinology, 147, 5995-6003.
[Ehrenshaft 2006] Ehrenshaft, M.; Mason, R.P. Protein radical formation on thyroid peroxidase during turnover as detected by immuno-spin trapping (2006), Free Radic. Biol. Med., 41, 422-430.
[Rebuffat 2006] Rebuffat, S.A.; Bresson, D.; Nguyen, B.; Peraldi-Roux, S. The key residues in the immunodominant region 353-363 of human thyroid peroxidase were identified (2006), Int. Immunol., 18, 1091-1099.
[Nakagawa 2007] Nakagawa, T.; Maruyama, K.; Takeyama, H.; Matsunaga, T. Determination of microsatellite repeats in the human thyroid peroxidase (TPOX) gene using an automated gene analysis system with nanoscale engineered biomagnetite (2007), Biosens. Bioelectron., 22, 2276-2281.
[Rivolta 2007] Rivolta, C.M.; Louis-Tisserand, M.; Varela, V.; Gruneiro-Papendieck, L.; Chiesa, A.; Gonzalez-Sarmiento, R.; Targovnik, H.M. Two compound heterozygous mutations (c.215delA/c.2422T-->C and c.387delC/c.1159G-->A) in the thyroid peroxidase gene responsible for congenital goitre and iodide organification defect (2007), Clin. Endocrinol. (Oxf.), 67, 238-246.
[Schmutzler 2007] Schmutzler, C.; Bacinski, A.; Gotthardt, I.; Huhne, K.; Ambrugger, P.; Klammer, H.; Schlecht, C.; Hoang-Vu, C.; Grueters, A.; Wuttke, W.; Jarry, H.; Koehrle, J. The ultraviolet filter benzophenone 2 interferes with the thyroid hormone axis in rats and is a potent in vitro inhibitor of human recombinant thyroid peroxidase (2007), Endocrinology, 148, 2835-2844.
[Poncin 2008] Poncin, S.; Lengele, B.; Colin, I.M.; Gerard, A.C. Differential interactions between Th1/Th2, Th1/Th3, and Th2/Th3 cytokines in the regulation of thyroperoxidase and dual oxidase expression, and of thyroglobulin secretion in thyrocytes in vitro (2008), Endocrinology, 149, 1534-1542.
[Avbelj 2007] Avbelj, M.; Tahirovic, H.; Debeljak, M.; Kusekova, M.; Toromanovic, A.; Krzisnik, C.; Battelino, T. High prevalence of thyroid peroxidase gene mutations in patients with thyroid dyshormonogenesis (2007), Eur. J. Endocrinol., 156, 511-519.
[Ginabreda 2008] Ginabreda, M.G.; Cardoso, L.C.; Nobrega, F.M.; Ferreira, A.C.; Goncalves, M.D.; Vaisman, M.; Carvalho, D.P. Negative correlation between thyroperoxidase and dual oxidase H2O2-generating activities in thyroid nodular lesions (2008), Eur. J. Endocrinol., 158, 223-227.
[Pedersen 2008] Pedersen, I.B.; Laurberg, P.; Knudsen, N.; J?rgensen, T.; Perrild, H.; Ovesen, L.; Rasmussen, L.B. Smoking is negatively associated with the presence of thyroglobulin autoantibody and to a lesser degree with thyroid peroxidase autoantibody in serum: a population study (2008), Eur. J. Endocrinol., 158, 367-373.
[Wong 2007] Wong, E.; Rosen, L.S.; Mulay, M.; Vanvugt, A.; Dinolfo, M.; Tomoda, C.; Sugawara, M.; Hershman, J.M. Sunitinib induces hypothyroidism in advanced cancer patients and may inhibit thyroid peroxidase activity (2007), Thyroid, 17, 351-355.
[McLachlan 2007] McLachlan, S.M.; Rapoport, B. Thyroid peroxidase as an autoantigen (2007), Thyroid, 17, 939-948.
[Simm 2009] Simm, D.; Pfarr, N.; Pohlenz, J.; Prawitt, D.; Doerr, H.G. Two novel mutations in the human thyroid peroxidase (TPO) gene: genetics and clinical findings in four children (2009), Acta Paediatr., 98, 1057-1061.
[Palazzolo 2008] Palazzolo, D.L.; Jansen, K.P. The minimal arsenic concentration required to inhibit the activity of thyroid peroxidase activity in vitro (2008), Biol. Trace Elem. Res., 126, 49-55.
[Savin 2008] Savin, S.; Cvejic, D.; Isic, T.; Paunovic, I.; Tatic, S.; Havelka, M. Thyroid peroxidase and galectin-3 immunostaining in differentiated thyroid carcinoma with clinicopathologic correlation (2008), Hum. Pathol., 39, 1656-1663.
[McDonald 2009] McDonald, D.O.; Pearce, S.H. Thyroid peroxidase forms thionamide-sensitive homodimers: relevance for immunomodulation of thyroid autoimmunity (2009), J. Mol. Med., 87, 971-980.
[Cianfarani 2010] Cianfarani, F.; Baldini, E.; Cavalli, A.; Marchioni, E.; Lembo, L.; Teson, M.; Persechino, S.; Zambruno, G.; Ulisse, S.; Odorisio, T.; DArmiento, M. TSH receptor and thyroid-specific gene expression in human skin (2010), J. Invest. Dermatol., 130, 93-101.
[Song 2012] Song, M.; Kim, Y.J.; Park, Y.K.; Ryu, J.C. Changes in thyroid peroxidase activity in response to various chemicals (2012), J. Environ. Monit., 14, 2121-2126.
[Godlewska 2014] Godlewska, M.; Gora, M.; Buckle, A.M.; Porebski, B.T.; Kemp, E.H.; Sutton, B.J.; Czarnocka, B.; Banga, J.P. A redundant role of human thyroid peroxidase propeptide for cellular, enzymatic, and immunological activity (2014), Thyroid, 24, 371-382.
[Palazzolo 2015] Palazzolo, D.L.; Ely, E.A. Arsenic trioxide and reduced glutathione act synergistically to augment inhibition of thyroid peroxidase activity in vitro (2015), Biol. Trace Elem. Res., 165, 110-117 .
[Maruta 2015] Maruta, J.; Hashimoto, H.; Yamashita, H.; Noguchi, H.; Noguchi, S.; Kobayashi, T.K.; Tsuneoka, H.; Takahashi, M. Value of thyroid specific peroxidase and Ki-67 stains in preoperative cytology for thyroid follicular tumors (2015), Diagn. Cytopathol., 43, 202-209 .
[Kaur 2018] Kaur, P.; Patil, H.; Bhanushali, P.; Badgujar, S.; Gupta, A. Purification of recombinant human thyroid peroxidase (hTPO) from AD293 mammalian cells (2018), Int. J. Biol. Macromol., 106, 87-94 .
[Belforte 2015] Belforte, F.S.; Targovnik, A.M.; Gonzalez-Lebrero, R.M.; Osorio Larroche, C.; Citterio, C.E.; Gonzalez-Sarmiento, R.; Miranda, M.V.; Targovnik, H.M.; Rivolta, C.M. Kinetic characterization of human thyroperoxidase. Normal and pathological enzyme expression in Baculovirus system a molecular model of functional expression (2015), Mol. Cell. Endocrinol., 404, 9-15 .
[Godlewska 2017] Godlewska, M.; Arczewska, K.; Rudzinska, M.; Lyczkowska, A.; Krasuska, W.; Hanusek, K.; Ruf, J.; Kiedrowski, M.; Czarnocka, B. Thyroid peroxidase (TPO) expressed in thyroid and breast tissues shows similar antigenic properties (2017), PLoS ONE, 12, e0179066 .
[Caballero 2015] Caballero, Y.; Lopez-Tomassetti, E.M.; Favre, J.; Santana, J.R.; Cabrera, J.J.; Hernandez, J.R. The value of thyroperoxidase as a prognostic factor for differentiated thyroid cancer - a long-term follow-up study (2015), Thyroid Res., 8, 12 .
[Rahnama 2021] Rahnama, R.; Mahmoudi, A.R.; Kazemnejad, S.; Salehi, M.; Ghahiri, A.; Soltanghoraee, H.; Vafaei, S.; Rezaei, A.; Zarnani, A.H. Thyroid peroxidase in human endometrium and placenta a potential target for anti-TPO antibodies (2021), Clin. Exp. Med., 21, 79-88 .
[Williams 2020] Williams, D.E.; Le, S.N.; Hoke, D.E.; Chandler, P.G.; Gora, M.; Godlewska, M.; Banga, J.P.; Buckle, A.M. Structural studies of thyroid peroxidase show the monomer interacting with autoantibodies in thyroid autoimmune disease (2020), Endocrinology, 161, 1-16 .
[Godlewska 2018] Godlewska, M.; Krasuska, W.; Czarnocka, B. Biochemical properties of thyroid peroxidase (TPO) expressed in human breast and mammary-derived cell lines (2018), PLoS ONE, 13, e0193624 .
[Lou 2018] Lou, Y.; Ji, G.; Liu, Q.; Wang, P.; Zhang, R.; Zhang, Y.; Liu, X. Secretory expression and scale-up production of recombinant human thyroid peroxidase via baculovirus/insect cell system in a wave-type bioreactor (2018), Protein Expr. Purif., 149, 7-12 .
[Dong 2020] Dong, H.; Godlewska, M.; Wade, M.G. A rapid assay of human thyroid peroxidase activity (2020), Toxicol. In Vitro, 62, 104662 .